MNXR129446: amidase

Reaction: L-Leucinoylhydroxamic acid (MNXM168141) + NH4(+) (MNXM729302) = L-leucinamide (MNXM59453) + hydroxylamine (MNXM730229)
Not balanced or not checked.
Compounds:
- L-Leucinoylhydroxamic acid (MNXM168141; sabiorkM:24960)
- NH4(+) (MNXM729302; chebi:28938), H4N, charge 1, SMILES [H][N+]([H])([H])[H]
- L-leucinamide (MNXM59453; chebi:21349), C6H14N2O, charge 0, SMILES CC(C)C[C@H](N)C(N)=O
- hydroxylamine (MNXM730229; chebi:15429), H3NO, charge 0, SMILES [H]ON([H])[H]
EC numbers: 3.5.1.4 (amidase)

The same reaction in each source database:
- SABIO-RK 10106: Hydroxylamine + L-Leucinamide = NH3 + L-Leucinoylhydroxamic acid
